probable transcriptional regulator (PA3122); also called yibL

Organism: Pseudomonas aeruginosa PAO1
Location: Cytoplasmic
General function: regulation of transcription, DNA-templated
Specific function: sequence-specific DNA binding transcription factor activity